# Signaling by Vascular endothelial growth factor
Organism: Homo sapiens
Source: CellPhoneDB v5

Ligand -> receptor pairs (+ joins subunits):
- VEGFD -> FLT4 (ligand-receptor)
- VEGFD -> KDR (ligand-receptor)
- VEGFA -> FLT1+KDR (ligand-receptor)
- VEGFA -> NRP1 (ligand-receptor)
- VEGFA -> NRP2 (ligand-receptor)
- VEGFA -> FLT1 (ligand-receptor)
- VEGFA -> KDR (ligand-receptor)
- VEGFB -> FLT1+KDR (ligand-receptor)
- VEGFB -> NRP1 (ligand-receptor)
- VEGFB -> FLT1 (ligand-receptor)
- VEGFC -> FLT4 (ligand-receptor)
- VEGFC -> KDR (ligand-receptor)

Ligand-side genes: VEGFA (Vascular endothelial growth factor A, long form); VEGFB (Vascular endothelial growth factor B); VEGFC (Vascular endothelial growth factor C); VEGFD (Vascular endothelial growth factor D)
Receptor genes: FLT1 (Vascular endothelial growth factor receptor 1); FLT4 (Vascular endothelial growth factor receptor 3); KDR (Vascular endothelial growth factor receptor 2); NRP1 (Neuropilin-1); NRP2 (Neuropilin-2)